AKAP14 (Homo sapiens): relations recorded in Comparative Toxicogenomics Database

AKAP14 is affected by Aflatoxin B2 alpha [PMID 30157460]; benzo[a]pyrene [PMID 27901495, 30157460]; benzo[e]pyrene [PMID 30157460]; entinostat [PMID 27188386]; methapyrilene [PMID 30157460].